RHEA:23620: (carboxyethyl)arginine beta-lactam-synthase

Enzyme classification: EC 6.3.3.4, (carboxyethyl)arginine beta-lactam-synthase
Equation: N(2)-(2-carboxyethyl)-L-arginine + ATP = deoxyamidinoproclavaminate + AMP + diphosphate + H(+)
Left side:
- N(2)-(2-carboxyethyl)-L-arginine [N2-(2-carboxyethyl)-L-arginine dizwitterion]: CHEBI:57304; formula C9H18N4O4, charge 0; SMILES NC(=[NH2+])NCCC[C@H]([NH2+]CCC(=O)[O-])C(=O)[O-]
- ATP [ATP(4−)]: CHEBI:30616; formula C10H12N5O13P3, charge -4; SMILES Nc1ncnc2c1ncn2[C@@H]1O[C@H](COP(=O)([O-])OP(=O)([O-])OP(=O)([O-])[O-])[C@@H](O)[C@H]1O
Right side:
- deoxyamidinoproclavaminate [deoxyamidinoproclavaminic acid zwitterion]: CHEBI:57303; formula C9H16N4O3, charge 0; SMILES NC(=[NH2+])NCCC[C@@H](C(=O)[O-])N1CCC1=O
- AMP [adenosine 5'-monophosphate(2−)]: CHEBI:456215; formula C10H12N5O7P, charge -2; SMILES Nc1ncnc2c1ncn2[C@@H]1O[C@H](COP(=O)([O-])[O-])[C@@H](O)[C@H]1O
- diphosphate [diphosphate(3−)]: CHEBI:33019; formula HO7P2, charge -3; SMILES O=P([O-])([O-])OP(=O)([O-])O
- H(+) [hydron]: CHEBI:15378; formula H, charge 1; SMILES [H+]
Reaction SMILES (left to right): NC(=[NH2+])NCCC[C@H]([NH2+]CCC(=O)[O-])C(=O)[O-].NC1=NC=NC2=C1N=CN2[C@@H]1O[C@H](COP(=O)([O-])OP(=O)([O-])OP(=O)([O-])[O-])[C@@H](O)[C@H]1O>>NC(=[NH2+])NCCC[C@@H](C(=O)[O-])N1CCC1=O.NC1=NC=NC2=C1N=CN2[C@@H]1O[C@H](COP(=O)([O-])[O-])[C@@H](O)[C@H]1O.O=P([O-])([O-])OP(=O)([O-])O.[H+]
Status: approved, chemically balanced.
Gene Ontology function: GO:0034027 (carboxyethyl)arginine beta-lactam-synthase activity
Cross-references: MetaCyc 6.3.3.4-RXN; M-CSA M0303; KEGG R05467

Enzymes curated in Swiss-Prot (1 proteins, 1 organisms):
- Streptomyces clavuligerus: bls, Carboxyethyl-arginine beta-lactam-synthase (P0DJQ7)

Literature: PMID:11473258, PMID:12409610, PMID:10985764, PMID:12413541, PMID:11472170
